Poxvirus-OPG003 inhibition of host NF-kappa-B pathway via NFKB1 (Human-Poxvirus)
Organism: Homo sapiens, Variola virus human/India/Ind3/1967
Type: Gene Ontology causal activity model
Gene products: IKBKB, NFKB1, NFKBIA, OPG003, RELA

Activities in causal order:
1. protein sequestering activity, enabled by OPG003 [PMID 19451633]
   input: NFKB1 [PMID 19451633]
   occurs in: host cell nucleus [PMID 19451633]
   part of: symbiont-mediated suppression of host NF-kappaB cascade [PMID 19451633]
   directly negatively regulates (-) step 5 (NFKB1 DNA-binding transcription factor activity) [PMID 19451633]

2. IkappaB kinase activity, enabled by IKBKB [PMID 18626576]
   occurs in: cytoplasm [PMID 9804806]
   part of: canonical NF-kappaB signal transduction [PMID 15383541]
   directly negatively regulates (-) step 3 (NFKBIA protein sequestering activity) [PMID 18626576]

3. protein sequestering activity, enabled by NFKBIA [PMID 1493333]
   input: NFKB1 [PMID 1493333]; RELA [PMID 1493333]
   occurs in: cytoplasm [PMID 1493333]
   part of: canonical NF-kappaB signal transduction [PMID 25038658]
   directly negatively regulates (-) step 5 (NFKB1 DNA-binding transcription factor activity) [PMID 1493333]; step 4 (RELA DNA-binding transcription factor activity) [PMID 1493333]

4. DNA-binding transcription factor activity, enabled by RELA [PMID 12048232]
   occurs in: chromatin [PMID 1406630]
   part of: canonical NF-kappaB signal transduction [PMID 1406630]

5. DNA-binding transcription factor activity, enabled by NFKB1 [PMID 8413223]
   occurs in: chromatin [PMID 8413223]
   part of: non-canonical NF-kappaB signal transduction [PMID 8413223]